Pentose and glucuronate interconversion in Photorhabdus laumondii subsp. laumondii (strain DSM 15139 / CIP 105565 / TT01) (Photorhabdus luminescens subsp. laumondii)

Class: Carbohydrate metabolism

Member: Uronate isomerase, gene uxaC (plu0176), UniProt Q7N9X5, EC 5.3.1.12
  D-glucuronate = D-fructuronate [RHEA:13049]
  aldehydo-D-galacturonate = keto-D-tagaturonate [RHEA:27702]
  Evidence for the pathway: by sequence model
Member: Mannonate dehydratase, gene uxuA (plu0170), UniProt Q7N9Y1, EC 4.2.1.8
  D-mannonate = 2-dehydro-3-deoxy-D-gluconate + H2O [RHEA:20097]
  Cofactors: Fe(2+), Mn(2+)
  Evidence for the pathway: by sequence model
